TTI2 (SGD:S000003897)
Organism: Saccharomyces cerevisiae S288C
Type: Gene Ontology causal activity model

Annotated activities:
- TTI2 acts in cellular response to nutrient levels [PMID 27172216]
- TTI2 acts in cellular response to heat [PMID 27172216]
- TTI2 has no recorded molecular function [GO_REF:0000015]
- TTI2 acts in cellular response to salt stress [PMID 27172216]
- TTI2 acts in DNA damage response [PMID 27172216]
Other statements:
- TTI2 (located in cytoplasm) [PMID 14562095]